7-(3-amino-2,5-dihydroxyphenyl)-7-hydroxy-2,6-dimethyl-3,5-dioxoheptanoyl-[rifamycin PKS] (cpd48963) in ModelSEED biochemistry

formula C29H43N4O14PR2S, charge 0; SMILES *[NH2+][C@@H](COP(=O)([O-])OCC(C)(C)[C@@H](O)C(=O)NCCC(=O)NCCSC(=O)C(C)C(=O)CC(=O)C(C)C(O)c1cc(O)cc(N)c1O)C(*)=O

MetaCyc Tetraketide-OH-Rifamycin-PKS

Formed in:
- NADPH + O2 + H+ + Rifamycin-Tetraketide-Acps <=> H2O + NADP + 7-(3-amino-2,5-dihydroxyphenyl)-7-hydroxy-2,6-dimethyl-3,5-dioxoheptanoyl-[rifamycin PKS] (rxn58226)
Consumed in:
- Acceptor + 7-(3-amino-2,5-dihydroxyphenyl)-7-hydroxy-2,6-dimethyl-3,5-dioxoheptanoyl-[rifamycin PKS] <=> Donor-H2 + 7-(5-amino-3,6-dioxocyclohexa-1,4-dien-1-yl)-7-hydroxy-2,6-dimethyl-3,5-dioxoheptanoyl-[rifamycin PKS] (rxn57604)